SNORD115-36 (Homo sapiens): relations recorded in Comparative Toxicogenomics Database

SNORD115-36 is affected by valproic acid [PMID 29154799].